Type: chemical
Organism: Homo sapiens

Targets:
1. [this chemical] down-regulates the activity of ADRA2A by chemical inhibition. PMID 9605427
2. [this chemical] down-regulates the activity of ADRA2B by chemical inhibition. PMID 9605427
3. [this chemical] down-regulates the activity of ADRA2C by chemical inhibition. PMID 9605427

Regulator: tolazoline
Identifier: CHEBI:28502